EC 3.4.22.52: calpain-1 (BRENDA) (part 2 of 6)
Reaction: broad endopeptidase specificity

Bihovsky, R.; Tao, M.; Mallamo, J.P.; Wells, G.J. 1,2-Benzothiazine 1,1-dioxide alpha-ketoamide analogues as potent calpain I inhibitors (2004), Bioorg. Med. Chem. Lett., 14, 1035-1038.
Organisms: Homo sapiens
IC50: 0.00002 mM for N'-((1S,2R)-1-benzyl-3-[(3,5-dimethoxybenzyl)amino]-2-hydroxypropyl)-N,N-dipropylbenzene-1,3-dicarboxamide (IC50: 20 nM); 0.000029 mM for 4-fluorophenyl (2-[(3-([(2-ethyl-1,1-dioxido-3,4,7,8-tetrahydro-2H-[1,4]dioxino[2,3-g][1,2]benzothiazin-3-yl)carbonyl]amino)-2-oxo-4-phenylbutanoyl)amino]ethyl)amidosulfite (IC50: 29 nM); 0.000035 mM for phenyl (3-[(3-([(2-ethyl-1,1-dioxido-3,4,7,8-tetrahydro-2H-[1,4]dioxino[2,3-g][1,2]benzothiazin-3-yl)carbonyl]amino)-2-oxo-4-phenylbutanoyl)amino]propyl)amidosulfite (IC50: 35 nM); 0.00004 mM for phenyl (2-[(3-([(2-ethyl-1,1-dioxido-3,4,7,8-tetrahydro-2H-[1,4]dioxino[2,3-g][1,2]benzothiazin-3-yl)carbonyl]amino)-2-oxo-4-phenylbutanoyl)amino]ethyl)amidosulfite (IC50: 40 nM); 0.000047 mM for 4-nitrophenyl (2-[(3-([(2-ethyl-1,1-dioxido-3,4,7,8-tetrahydro-2H-[1,4]dioxino[2,3-g][1,2]benzothiazin-3-yl)carbonyl]amino)-2-oxo-4-phenylbutanoyl)amino]ethyl)amidosulfite (IC50: 47 nM); 0.00005 mM for 4-nitrophenyl (3-[(3-([(2-ethyl-1,1-dioxido-3,4,7,8-tetrahydro-2H-[1,4]dioxino[2,3-g][1,2]benzothiazin-3-yl)carbonyl]amino)-2-oxo-4-phenylbutanoyl)amino]propyl)amidosulfite (IC50: 50 nM); 0.00005 mM for 4-fluorophenyl (3-[(3-([(2-ethyl-1,1-dioxido-3,4,7,8-tetrahydro-2H-[1,4]dioxino[2,3-g][1,2]benzothiazin-3-yl)carbonyl]amino)-2-oxo-4-phenylbutanoyl)amino]propyl)amidosulfite (IC50: 50 nM); 0.000056 mM for 3,4-dichlorophenyl (2-[(3-([(2-ethyl-1,1-dioxido-3,4,7,8-tetrahydro-2H-[1,4]dioxino[2,3-g][1,2]benzothiazin-3-yl)carbonyl]amino)-2-oxo-4-phenylbutanoyl)amino]ethyl)amidosulfite (IC50: 56 nM); 0.000056 mM for 3,4-dichlorophenyl (3-[(3-([(2-ethyl-1,1-dioxido-3,4,7,8-tetrahydro-2H-[1,4]dioxino[2,3-g][1,2]benzothiazin-3-yl)carbonyl]amino)-2-oxo-4-phenylbutanoyl)amino]propyl)amidosulfite (IC50: 56 nM); 0.000063 mM for N-((1S)-1-benzyl-2,3-dioxo-3-[(2-phenylethyl)amino]propyl)-2-ethyl-3,4,7,8-tetrahydro-2H-[1,4]dioxino[2,3-g][1,2]benzothiazine-3-carboxamide 1,1-dioxide (IC50: 63 nM); 0.000076 mM for phenyl (2-[(3-([(1,1-dioxido-3,4,7,8-tetrahydro-2H-[1,4]dioxino[2,3-g][1,2]benzothiazin-3-yl)carbonyl]amino)-2-oxo-4-phenylbutanoyl)amino]ethyl)amidosulfite (IC50: 76 nM); 0.000081 mM for N-[(1S)-1-benzyl-3-(benzylamino)-2,3-dioxopropyl]-2-ethyl-3,4,7,8-tetrahydro-2H-[1,4]dioxino[2,3-g][1,2]benzothiazine-3-carboxamide 1,1-dioxide (IC50: 81 nM); 0.000089 mM for methyl (2-[(3-([(2-ethyl-1,1-dioxido-3,4,7,8-tetrahydro-2H-[1,4]dioxino[2,3-g][1,2]benzothiazin-3-yl)carbonyl]amino)-2-oxo-4-phenylbutanoyl)amino]ethyl)amidosulfite (IC50: 89 nM); 0.00015 mM for N-[(1S)-1-benzyl-2,3-dioxo-3-(pentylamino)propyl]-2-ethyl-3,4,7,8-tetrahydro-2H-[1,4]dioxino[2,3-g][1,2]benzothiazine-3-carboxamide 1,1-dioxide (IC50: 150 nM); 0.0002 mM for N-((1S)-1-benzyl-3-[(2-methoxyethyl)amino]-2,3-dioxopropyl)-2-ethyl-3,4,7,8-tetrahydro-2H-[1,4]dioxino[2,3-g][1,2]benzothiazine-3-carboxamide 1,1-dioxide (IC50: 200 nM); 0.0002 mM for N-[(1S)-1-benzyl-2,3-dioxo-3-(prop-2-en-1-ylamino)propyl]-2-ethyl-3,4,7,8-tetrahydro-2H-[1,4]dioxino[2,3-g][1,2]benzothiazine-3-carboxamide 1,1-dioxide (IC50: 200 nM); 0.000205 mM for N-((1S)-1-benzyl-3-[(1-methylethyl)amino]-2,3-dioxopropyl)-2-ethyl-3,4,7,8-tetrahydro-2H-[1,4]dioxino[2,3-g][1,2]benzothiazine-3-carboxamide 1,1-dioxide (IC50: 205 nM); 0.000286 mM for N-((1S)-1-benzyl-3-[(cyclopropylmethyl)amino]-2,3-dioxopropyl)-2-ethyl-3,4,7,8-tetrahydro-2H-[1,4]dioxino[2,3-g][1,2]benzothiazine-3-carboxamide 1,1-dioxide (IC50: 286 nM); 0.00034 mM for N-[(1S)-1-benzyl-3-(ethylamino)-2,3-dioxopropyl]-2-ethyl-3,4,7,8-tetrahydro-2H-[1,4]dioxino[2,3-g][1,2]benzothiazine-3-carboxamide 1,1-dioxide (IC50: 340 nM); 0.001 mM for methyl (3S)-4-cyclohexyl-3-([(2-ethyl-1,1-dioxido-3,4,7,8-tetrahydro-2H-[1,4]dioxino[2,3-g][1,2]benzothiazin-3-yl)carbonyl]amino)-2-oxobutanoate (IC50: 1000 nM)
Names used: calpain I

Carragher, N.O. Calpain inhibition: a therapeutic strategy targeting multiple disease states (2006), Curr. Pharm. Des., 12, 615-638.
Organisms: Homo sapiens
Protein: CAPN1 (P07384) (calpain-1 catalytic subunit)
Natural substrates and products: pathological conditions associated with the gene of calpain 1: muscular dystrophy, stroke, traumatic brain injury, spinal cord injury, Alzheimer's diseases, neurodegenerative disorders, cataracts, cancer
Names used: calpain 1

Maddock, K.R.; Huff-Lonergan, E.; Rowe, L.J.; Lonergan, S.M. Effect of pH and ionic strength on mu- and m-calpain inhibition by calpastatin (2005), J. Anim. Sci., 83, 1370-1376.
Organisms: Sus scrofa
Substrates and products: succinyl-Leu-Leu-Val-Tyr-7-amido-4-methylcoumarin + H2O -> ?
Inhibitors (-): calpastatin (inhibition of mu-calpain is higher at 295 mM NaCl than at 165 mM. Inhibition is not altered by pH from pH 6.0-7.5); NaCl (mu-calpain is more active at 165 mM NaCl than at 295 mM NaCl)
Source tissue: skeletal muscle
pH range: 6.5 (mΓΌ-calpain)
Names used: mu-calpain

Carlin, K.R.; Huff-Lonergan, E.; Rowe, L.J.; Lonergan, S.M. Effect of oxidation, pH, and ionic strength on calpastatin inhibition of mu- and m-calpain (2006), J. Anim. Sci., 84, 925-937.
Organisms: Sus scrofa
Substrates and products: succinyl-Leu-Leu-Val-Tyr-7-amido-4-methylcoumarin + H2O -> ?
Inhibitors (-): calpastatin (oxidation lowers calpastatin inhibition of mu-calpain at al pH and ionic strength combinations)
Source tissue: skeletal muscle
pH optimum: 6.5 (mu-calpain)
Purification: mu-calpain
Names used: mu-calpain

Guerini, D.; Pan, B.; Carafoli, E. Expression, purification, and characterization of isoform 1 of the plasma membrane Ca2+ pump: focus on calpain sensitivity (2003), J. Biol. Chem., 278, 38141-38148.
Organisms: Homo sapiens
Substrates and products: plasma membrane Ca2+-ATPase isoform 1 + H2O -> ? (readily and completely degraded by m-calpain); plasma membrane Ca2+-ATPase isoform 2 + H2O -> ? (slow hydrolysis only to large fragments); plasma membrane Ca2+-ATPase isoform 4 + H2O -> ? (slow hydrolysis only to large fragments)
Source tissue: erythrocyte
Names used: m-CANP

Altznauer, F.; Conus, S.; Cavalli, A.; Folkers, G.; Simon, H.U. Calpain-1 regulates Bax and subsequent Smac-dependent caspase-3 activation in neutrophil apoptosis (2004), J. Biol. Chem., 279, 5947-5957.
Organisms: Homo sapiens
Natural substrates and products: calpain-1 regulates Bax and subsequent Smac-dependent caspase-3 activation in neutrophil apoptosis
Source tissue: neutrophil
Names used: calpain-1

Lee, F.Y.; Kim, D.W.; Karmin, J.A.; Hong, D.; Chang, S.S.; Fujisawa, M.; Takayanagi, H.; Bigliani, L.U.; Blaine, T.A.; Lee, H.J. mu-Calpain regulates receptor activator of NF-kappaB ligand (RANKL)-supported osteoclastogenesis via NF-kappaB activation in RAW 264.7 cells (2005), J. Biol. Chem., 280, 29929-29936.
Organisms: Mus musculus
Natural substrates and products: mu-Calpain regulates receptor activator of NF-kappaB ligand (RANKL)-supported osteoclastogenesis via NF-kappaB activation in RAW 264.7 cells
Source tissue: RAW264.7 cell
Names used: mu-calpain

Murphy, R.M.; Verburg, E.; Lamb, G.D. Ca2+-activation of diffusible and bound pools of micro-calpain in rat skeletal muscle (2006), J. Physiol., 576, 595-612.
Organisms: Rattus norvegicus
Metals and ions: Ca2+ (mu-calpain is freely diffusible in the cytoplasm at resting Ca2+ concentrations but binds within seconds at high Ca2+ concentrations. Ca2+ concentration has to be raised to above 0.002 mM for more than 1 min to initiate detectable autolysis of mu-calpain and to activate appreciable proteolytic activity. If Ca2+ concentration is raised sufficiently for long enough to initiate substantial autolysis of mu-calpain, the Ca2+ sensitivity of the proteolytic activity is greatly increased and it remains active even at 300 nM Ca2+, with activity only ceasing if the Ca2+ concentration is decreased to about 50 nM Ca2+)
Source tissue: skeletal muscle
Names used: mu-calpain

Vermaelen, M.; Sirvent, P.; Raynaud, F.; Astier, C.; Mercier, J.; Lacampagne, A.; Cazorla, O. Differential localization of autolyzed calpains 1 and 2 in slow and fast skeletal muscles in the early phase of atrophy (2007), Am. J. Physiol., 292, C1723-C1731.
Organisms: Rattus norvegicus
Source tissue: muscle (calpains are autolyzed in the early stage of skeletal muscle atrophy. Calpain 1 autolysis occurs without any modification in the total amount. Calpain autolysis is only seen in the slow soleus muscle, while the fast plantaris muscle is not affected. Calpain autolysis and caspase 3 activation found in the soleus muscle could explain a more atrophied condition of this muscle compared with the plantaris muscle)
Post-translational modification: proteolytic modification (calpains are autolyzed in the early stage of skeletal muscle atrophy. This autolysis is specific to the particulate fraction for calpain 1 and to the soluble fraction for calpain 2, indicating specific microlocalization of calpain autolysis regulation. Calpain 1 autolysis occurs without any modification in the total amount. Calpain autolysis is only seen in the slow soleus muscle, while the fast plantaris muscle is not affected. Calpain autolysis and caspase 3 activation found in the soleus muscle could explain a more atrophied condition of this muscle compared with the plantaris muscle)

Kumagai, K.; Ozaki, Y.; Nakanishi, T.; Inomata, M.; Furuno, T.; Nakanishi, M.; Ogasawara, M.S. Role of mu-calpain in human decidua for recurrent miscarriage (2008), Am. J. Reprod. Immunol., 59, 339-346.
Organisms: Homo sapiens
Natural substrates and products: in the ischemic condition such as endometriosis, myoma of uterus and microscopic thrombosis, increasing of intracellular calcium ion concentration leads to the activation of l-calpain. Cleavage of integrin beta3 by over activated l-calpain may lead to an adverse effect on early pregnancy and to causing recurrent miscarriage
Substrates and products: integrin beta3 + H2O -> ?
Source tissue: decidua (from patients with recurrent miscarriage and healthy women with informed consent)
Names used: mu-calpain

Kar, P.; Chakraborti, T.; Roy, S.; Choudhury, R.; Chakraborti, S. Identification of calpastatin and mu-calpain and studies of their association in pulmonary smooth muscle mitochondria (2007), Arch. Biochem. Biophys., 466, 290-299.
Organisms: Bos taurus
Natural substrates and products: calpastatin could play an important role in preventing uncontrolled activity of l-calpain which otherwise may facilitate pulmonary hypertension, smooth muscle proliferation and apoptosis
Inhibitors (-): Calmidazolium; calpain inhibitor-1; E-64
Localisation: mitochondrion (association between l-calpain and calpastatin in the mitochondria)
Source tissue: pulmonary artery smooth muscle
pH optimum: 7.5 (enzyme in mitochondrial lysate)
Names used: mu-calpain

Kar, P.; Chakraborti, T.; Samanta, K.; Chakraborti, S. Submitochondrial localization of associated mu-calpain and calpastatin (2008), Arch. Biochem. Biophys., 470, 176-186.
Organisms: Bos taurus
Localisation: mitochondrion (mu-calpain is present in the inner mitochondrial membrane, but not in the outer mitochondrial membrane or in the inter membrane space or in the matrix of the mitochondria. mu-Calpain-calpastatin is associated in the inner mitochondrial membrane. mu-Calpain is integrally and calpastatin is peripherally embedded to the outer surface of inner mitochondrial membrane)
Names used: mu-calpain

Morita, M.; Banno, Y.; Dohjima, T.; Nozawa, S.; Fushimi, K.; Fan, D.G.; Ohno, T.; Miyazawa, K.; Liu, N.; Shimizu, K. mu-Calpain is involved in the regulation of TNF-alpha-induced matrix metalloproteinase-3 release in a rheumatoid synovial cell line (2006), Biochem. Biophys. Res. Commun., 343, 937-942.
Organisms: Homo sapiens
Source tissue: MH7A cell (rheumatic synovial cell line. mu-calpain, regulates MMP-3 release by rheumatic synovial cells, in addition to exerting its own degradative action on cartilage)

Govindarajan, B.; Laird, J.; Salomon, R.G.; Bhattacharya, S.K. Isolevuglandin-modified proteins, including elevated levels of inactive calpain-1, accumulate in glaucomatous trabecular meshwork (2008), Biochemistry, 47, 817-825.
Organisms: Homo sapiens
Substrates and products: acetyl-Leu-Leu-Tyr-7-amido-4-trifluoromethyl coumarin + H2O -> ?
Source tissue: reticulum trabeculare (elevated levels of calpain-1 in glaucomatous trabecular meshwork. However, calpain activity in glaucomatous trabecular meshwork is only about 50% of that in controls. Modification by iso-levuglandins renders calpain-1 inactive)

Berg, U.; Bang, P.; Carlsson-Skwirut, C. Calpain proteolysis of insulin-like growth factor binding protein (IGFBP) -2 and -3, but not of IGFBP-1 (2007), Biol. Chem., 388, 859-863.
Organisms: Homo sapiens
Substrates and products: insulin-like growth factor binding protein-2 + H2O -> ? (the primary cleavage site in insulin-like growth factor binding protein-2 is localized to the non-conserved central linker regions); insulin-like growth factor binding protein-3 + H2O -> ? (the primary cleavage site in insulin-like growth factor binding protein-3 is localized to the non-conserved central linker regions. In vitro binding of mu-calpain to insulin-like growth factor binding protein-3 is a Ca2+-dependent reaction with a rapid on/off rate)

Pfizer, J.; Assfalg-Machleidt, I.; Machleidt, W.; Schaschke, N. Inhibition of human mu-calpain by conformationally constrained calpastatin peptides (2008), Biol. Chem., 389, 83-90.
Organisms: Homo sapiens
Substrates and products: succinyl-Leu-Tyr-4-methylcoumaryl-7-amide + H2O -> ?
Inhibitors (-): acetyl-DPMSSTYIEELGK-NH2; acetyl-DPMSSTYIEELGKREVTIPPKYR-NH2; acetyl-DPMSSTYIEELGKREVTIPPKYREL-NH2; acetyl-REVTIPPKYRELLA-NH2; acetyl-RYKPPITVERKGLEEIYTSS-NH2; acetyl-SSTYIEELGK-NH-(CH2O)2-CH2C(O)-TIPPKYR-NH2; acetyl-SSTYIEELGKREVTIPPK-NH2; acetyl-SSTYIEELGKREVTIPPKYR-NH2; acetyl-SSTYIEELGKREVTIPPKYRELLA-NH2; acetyl-TYIEELGKREVTIPPKYR-NH2; acetyl-TYIEELGKREVTIPPKYRELLA-NH2; calpastatin peptides
Ki: 0.0000005 mM for acetyl-DPMSSTYIEELGKREVTIPPKYREL-NH2 (pH 7.5, 12°C); 0.0000006 mM for acetyl-SSTYIEELGKREVTIPPKYRELLA-NH2 (pH 7.5, 12°C); 0.0000008 mM for acetyl-DPMSSTYIEELGKREVTIPPKYR-NH2 (pH 7.5, 12°C); 0.0000022 mM for acetyl-TYIEELGKREVTIPPKYRELLA-NH2 (pH 7.5, 12°C); 0.000026 mM for acetyl-SSTYIEELGKREVTIPPKYR-NH2 (pH 7.5, 12°C); 0.000093 mM for acetyl-TYIEELGKREVTIPPKYR-NH2 (pH 7.5, 12°C); 0.0069 mM for acetyl-DPMSSTYIEELGK-NH2 (pH 7.5, 12°C); 0.0117 mM for acetyl-SSTYIEELGK-NH-(CH2O)2-CH2C(O)-TIPPKYR-NH2 (pH 7.5, 12°C); 0.017 mM for acetyl-SSTYIEELGKREVTIPPK-NH2 (pH 7.5, 12°C); 0.035 mM for acetyl-REVTIPPKYRELLA-NH2 (pH 7.5, 12°C); 0.726 mM for acetyl-RYKPPITVERKGLEEIYTSS-NH2 (pH 7.5, 12°C)
Names used: mu-calpain

Sha, D.; Jin, Y.; Wu, H.; Wei, J.; Lin, C.H.; Lee, Y.H.; Buddhala, C.; Kuchay, S.; Chishti, A.H.; Wu, J.Y. Role of mu-calpain in proteolytic cleavage of brain L-glutamic acid decarboxylase (2008), Brain Res., 1207C, 9-18.
Organisms: Mus musculus
Natural substrates and products: full-length glutamic acid decraboxylase67 + H2O -> truncated glutamic acid decarboxylase67 + ? (in mu-calpain knockout mice, the level of truncated glutamic acid decarboxylase67 in the brain is greatly reduced compared with the wild-type. mu-Calpain is activated by neuronal stimulation and Ca2+-influx)
Substrates and products: full-length glutamic acid decraboxylase67 + H2O -> truncated glutamic acid decarboxylase67 + ?
Metals and ions: Ca2+ (mu-calpain is activated by neuronal stimulation and Ca2+-influx)
Source tissue: brain
Names used: mu-calpain

Chicharro, R.; Alonso, M.; Mazo, M.T.; Aran, V.J.; Herradon, B. Derivatives of 3-sec-butyl-1-oxo-2,3-dihydroisoquinoline as inhibitors of micro mu-calpain (2006), ChemMedChem, 1, 710-714.
Organisms: Homo sapiens, Sus scrofa
Inhibitors (-): ([(2Z)-2-[(3S)-3-(1-methylpropyl)-1-oxo-2,3-dihydroisoquinolin-4(1H)-ylidene]acetyl]oxy)ethynyl (2Z)-[(3R)-3-(1-methylpropyl)-1-oxo-2,3-dihydroisoquinolin-4(1H)-ylidene]ethanoate [Sus scrofa]; 4-[([(2Z)-2-[(3S)-3-(1-methylpropyl)-1-oxo-2,3-dihydroisoquinolin-4(1H)-ylidene]acetyl]oxy)methyl]benzyl (2Z)-[(3R)-3-(1-methylpropyl)-1-oxo-2,3-dihydroisoquinolin-4(1H)-ylidene]ethanoate [Homo sapiens]; benzyl (2Z)-[(3S)-3-sec-butyl-1-oxo-2,3-dihydroisoquinolin-4(1H)-ylidene]acetate [Sus scrofa]; methyl (2Z)-[(3S)-3-sec-butyl-1-oxo-2,3-dihydroisoquinolin-4(1H)-ylidene]acetate [Sus scrofa]; methyl N-[(2Z)-2-[(3S)-3-(1-methylpropyl)-1-oxo-2,3-dihydroisoquinolin-4(1H)-ylidene]acetyl]-L-isoleucyl-L-isoleucinate [Sus scrofa]; methyl N-[(2Z)-2-[(3S)-3-(1-methylpropyl)-1-oxo-2,3-dihydroisoquinolin-4(1H)-ylidene]acetyl]-L-isoleucyl-L-isoleucyl-L-isoleucinate [Sus scrofa]; methyl N-[(2Z)-2-[(3S)-3-(1-methylpropyl)-1-oxo-2,3-dihydroisoquinolin-4(1H)-ylidene]acetyl]-L-leucyl-L-phenylalaninate [Sus scrofa]; methyl N-[(2Z)-2-[(3S)-3-(1-methylpropyl)-1-oxo-2,3-dihydroisoquinolin-4(1H)-ylidene]acetyl]-L-valyl-L-phenylalaninate [Sus scrofa]; N-[(1S)-1-benzyl-2-oxoethyl]-N2-[(benzyloxy)carbonyl]-L-leucinamide [Sus scrofa]
IC50: 0.000025 mM for methyl (2Z)-[(3S)-3-sec-butyl-1-oxo-2,3-dihydroisoquinolin-4(1H)-ylidene]acetate [Sus scrofa]; 0.000066 mM for methyl N-[(2Z)-2-[(3S)-3-(1-methylpropyl)-1-oxo-2,3-dihydroisoquinolin-4(1H)-ylidene]acetyl]-L-leucyl-L-phenylalaninate [Sus scrofa]; 0.000159 mM for methyl N-[(2Z)-2-[(3S)-3-(1-methylpropyl)-1-oxo-2,3-dihydroisoquinolin-4(1H)-ylidene]acetyl]-L-isoleucyl-L-isoleucyl-L-isoleucinate [Sus scrofa]; 0.00024 mM for N-[(1S)-1-benzyl-2-oxoethyl]-N2-[(benzyloxy)carbonyl]-L-leucinamide [Sus scrofa]; 0.000447 mM for methyl N-[(2Z)-2-[(3S)-3-(1-methylpropyl)-1-oxo-2,3-dihydroisoquinolin-4(1H)-ylidene]acetyl]-L-isoleucyl-L-isoleucinate [Sus scrofa]; 0.000626 mM for methyl N-[(2Z)-2-[(3S)-3-(1-methylpropyl)-1-oxo-2,3-dihydroisoquinolin-4(1H)-ylidene]acetyl]-L-valyl-L-phenylalaninate [Sus scrofa]; 5 mM for 4-[([(2Z)-2-[(3S)-3-(1-methylpropyl)-1-oxo-2,3-dihydroisoquinolin-4(1H)-ylidene]acetyl]oxy)methyl]benzyl (2Z)-[(3R)-3-(1-methylpropyl)-1-oxo-2,3-dihydroisoquinolin-4(1H)-ylidene]ethanoate [Homo sapiens]; 59 mM for ([(2Z)-2-[(3S)-3-(1-methylpropyl)-1-oxo-2,3-dihydroisoquinolin-4(1H)-ylidene]acetyl]oxy)ethynyl (2Z)-[(3R)-3-(1-methylpropyl)-1-oxo-2,3-dihydroisoquinolin-4(1H)-ylidene]ethanoate [Sus scrofa]; 85 mM for benzyl (2Z)-[(3S)-3-sec-butyl-1-oxo-2,3-dihydroisoquinolin-4(1H)-ylidene]acetate [Sus scrofa]

Randriamboavonjy, V.; Pistrosch, F.; Boelck, B.; Schwinger, R.H.; Dixit, M.; Badenhoop, K.; Cohen, R.A.; Busse, R.; Fleming, I. Platelet sarcoplasmic endoplasmic reticulum Ca2+-ATPase and mu-calpain activity are altered in type 2 diabetes mellitus and restored by rosiglitazone (2008), Circulation, 117, 52-60.
Organisms: Homo sapiens
Source tissue: blood platelet (activation of mu-calpain in platelets from patients with type 2 diabetes mellitus)
Names used: mu-calpain

Saito, M.; Li, H.; Thompson, V.F.; Kunisaki, N.; Goll, D.E. Purification and characterization of calpain and calpastatin from rainbow trout, Oncorhynchus mykiss (2007), Comp. Biochem. Physiol. B, 146B, 445-455.
Organisms: Oncorhynchus mykiss
Metals and ions: Ca2+ (0.0044 mM required for half-maximal activity)
Source tissue: muscle
Purification: partial
Names used: mu-calpain

Lee, H.L.; Sante-Lhoutellier, V.; Vigouroux, S.; Briand, Y.; Briand, M. Calpain specificity and expression in chicken tissues (2007), Comp. Biochem. Physiol. B, 146B, 88-93.
Organisms: Gallus gallus
Metals and ions: Ca2+ (0.01 mM)
Source tissue: gizzard (low level); kidney; lung; muscle (low level)
Names used: mu-calpain

Scalia, R.; Gong, Y.; Berzins, B.; Zhao, L.J.; Sharma, K. Hyperglycemia is a major determinant of albumin permeability in diabetic microcirculation: the role of mu-calpain (2007), Diabetes, 56, 1842-1849.
Organisms: Rattus norvegicus
Natural substrates and products: role for mu-calpain isoform in the hypermeability of the diabetic endothelium
Substrates and products: N-succinyl-L-leucyl-L-valyl-L-tyrosinyl-7-amido-4-methylcoumarin + H2O -> ?
Application: medicine (role for the mu-calpain isoform in the hypermeability of the diabetic endothelium. mu-calpain is the molecular target of the endothelial protective action of pharmacological calpain inhibition in vivo)

Struewing, I.T.; Barnett, C.D.; Zhang, W.; Yadav, S.; Mao, C.D. Frizzled-7 turnover at the plasma membrane is regulated by cell density and the Ca(2+) -dependent protease calpain-1 (2007), Exp. Cell Res., 313, 3526-3541.
Organisms: Bos taurus
Natural substrates and products: Frizzled-7 + H2O -> ? (calpain-1 is a regulator of Frizzled-7 turnover at the plasma membrane)
Substrates and products: Frizzled-7 + H2O -> ?
Source tissue: aortic endothelial cell

Wu, M.; Yu, Z.; Fan, J.; Caron, A.; Whiteway, M.; Shen, S.H. Functional dissection of human protease mu-calpain in cell migration using RNAi (2006), FEBS Lett., 580, 3246-3256.
Organisms: Homo sapiens
Natural substrates and products: mu-calpain but not m-calpain can restore the cell migration rate. Knockdown of mu-calpain alters cell morphology with increased filopodial projections and a highly elongated tail that seems to prevent cell spreading and migration with reduced rear detachment ability. Knockdown of mu-calpain decreases the proteolytic products of filamin and talin, which are specifically rescued by overexpression of mucalpain but not m-calpain, suggesting that their proteolysis could be one of the key mechanisms by which mu-calpain regulates cell migration
Source tissue: MCF-7 cell (small interfering RNAs-mediate knockdown of mu-calpain expression in MCF-7 cells that do not express m-calpain leads to a reduction of cell migration)

Raynand, F.; Jond-Neeand C.; Mareilhac, A.; Fürst, D.; Benyamin, Y. Calpain 1-gamma filamin interaction in muscle cells: A possible in situ regulation by PKC-alpha (2006), Int. J. Biochem. Cell Biol., 38, 404-413.
Organisms: Chlorocebus aethiops, Mus musculus
Substrates and products: gamma-filamin + H2O -> ? [Mus musculus]; gamma-filamin + H2O -> ? (phosphorylation of the filamin C-terminus domain by PKCalpha protects gamma-filamin against proteolysis by calpain 1 in COS cells) [Chlorocebus aethiops]
Localisation: plasma membrane [Mus musculus]
Source tissue: COS-7 cell [Chlorocebus aethiops]; skeletal muscle (localisation in the Z-band and under the plasma membrane) [Mus musculus]
Names used: calpain 1-gamma [Mus musculus, Chlorocebus aethiops]

Casas, E.; White, S.N.; Wheeler, T.L.; Shackelford, S.D.; Koohmaraie, M.; Riley, D.G.; Chase, C.C.; Johnson, D.D.; Smith, T.P. Effects of calpastatin and micro-calpain markers in beef cattle on tenderness traits (2006), J. Anim. Sci., 84, 520-525.
Organisms: Bos taurus
Application: food industry (markers developed at the CAST and CAPN1 genes are suitable for use in identifying animals with the genetic potential to produce meat that is more tender)
Names used: CAPN1; micro-calpain

Camou, J.P.; Marchello, J.A.; Thompson, V.F.; Mares, S.W.; Goll, D.E. Effect of postmortem storage on activity of mu- and m-calpain in five bovine muscles (2007), J. Anim. Sci., 85, 2670-2681.
Organisms: Bos taurus
Source tissue: muscle (mu-calpain rapidly loses their activity during postmortem storage, so that proteolytic activity of mu-calpain is nearly zero after 3 d postmortem, even when assayed at pH 7.5 and 25°C)

Murphy, R.M.; Goodman, C.A.; McKenna, M.J.; Bennie, J.; Leikis, M.; Lamb, G.D. Calpain-3 is autolyzed and hence activated in human skeletal muscle 24 h following a single bout of eccentric exercise (2007), J. Appl. Physiol., 103, 926-931.
Organisms: Homo sapiens
Source tissue: skeletal muscle (excentric exercise produces little autolytic activation of mu-calapin)
Names used: mu-calpain

Xu, L.; Deng, X. Suppression of cancer cell migration and invasion by protein phosphatase 2A through dephosphorylation of micro- and m-calpains (2006), J. Biol. Chem., 281, 35567-35575.
Organisms: Homo sapiens
Source tissue: A-549 cell (protein phosphatase 2A functions as a physiological calpain phosphatase to directly dephosphorylate mu-calpain, which leads to decreased calpain activity and suppression of migration and invasion of human lung cancer cells)
Post-translational modification: phosphoprotein (protein phosphatase 2A functions as a physiological calpain phosphatase to directly dephosphorylate mu-calpain, which leads to decreased calpain activity and suppression of migration and invasion of human lung cancer cells)
Application: medicine (protein phosphatase 2A functions as a physiological calpain phosphatase to directly dephosphorylate mu-calpain, which leads to decreased calpain activity and suppression of migration and invasion of human lung cancer cells. Therapeutic activation of protein phosphatase 2A to dephosphorylate calpain by enhancing ceramide production may have clinical relevance for the treatment of cancer metastasis)

Badugu, R.; Garcia, M.; Bondada, V.; Joshi, A.; Geddes, J.W. N terminus of calpain 1 is a mitochondrial targeting sequence (2008), J. Biol. Chem., 283, 3409-3417.
Organisms: Homo sapiens, Rattus norvegicus
Localisation: mitochondrion (both calpain 1 and calpain small subunit 1, which together form mu-calpain, are present in the mitochondrial intermembrane space. The N-terminus of calpain 1 is not processed following mitochondrial import, but is removed by autolysis following calpain activation. Calpain small subunit 1 is not directly imported into mitochondria, but is imported in the presence of calpain 1. The presence of a mitochondrial targeting sequence in the N-terminal region of calpain 1 is consistent with the localization of mu-calpain to the mitochondrial intermembrane space) [Homo sapiens, Rattus norvegicus]
Source tissue: cerebral cortex [Rattus norvegicus]; SH-SY5Y cell (neuroblastoma) [Homo sapiens]

Yaroslavskiy, B.B.; Sharrow, A.C.; Wells, A.; Robinson, L.J.; Blair, H.C. Necessity of inositol (1,4,5)-trisphosphate receptor 1 and mu-calpain in NO-induced osteoclast motility (2007), J. Cell Sci., 120, 2884-2894.
Organisms: Homo sapiens
Source tissue: PBMC (NO-induced motility in osteoclasts requires regulated Ca2+ release, which activates mu-calpain. This occurs via the inositol (1,4,5)-trisphosphate receptor 1)

Upla, P.; Marjomaeki, V.; Nissinen, L.; Nylund, C.; Waris, M.; Hyypiae, T.; Heino, J. Calpain 1 and 2 are required for RNA replication of echovirus 1 (2008), J. Virol., 82, 1581-1590.
Organisms: Homo sapiens
Natural substrates and products: calpain 1 and 2 are required for RNA replication of echovirus 1
Names used: calpain 1

Covington, M.D.; Arrington, D.D.; Schnellmann, R.G. Calpain 10 is required for cell viability and is decreased in the aging kidney (2009), Am. J. Physiol. Renal Physiol., 296, F478-F486.
Organisms: Homo sapiens, Mus musculus, Rattus norvegicus
Expression: compared with 5-month-old mice, there is no change in calpain 1 in 16-month-old mice [Mus musculus]; there is no age-dependent change in calpain 1 protein expression in control or caloric-restricted rats. Liver samples taken from control rats at 4, 9, and 24 months and from caloric-restricted rats at 24 months do not exhibit any changes in calpain 1 protein expression [Rattus norvegicus]; there is no age-related change in calpain 1 protein expression in human female or male kidney samples. In the human kidney, there is no age-related change in calpain 1 mRNA expression [Homo sapiens]
Localisation: membrane [Mus musculus, Homo sapiens, Rattus norvegicus]
Source tissue: kidney [Mus musculus, Homo sapiens, Rattus norvegicus]; liver [Homo sapiens, Rattus norvegicus]
Names used: calpain 1 [Mus musculus, Homo sapiens, Rattus norvegicus]

Honda, M.; Masui, F.; Kanzawa, N.; Tsuchiya, T.; Toyo-oka, T. Specific knockdown of m-calpain blocks myogenesis with cDNA deduced from the corresponding RNAi (2008), Am. J. Physiol. Cell Physiol., 294, C957-C965.
Organisms: Mus musculus
Source tissue: C2C12 cell
Subunits: heterodimer
Names used: calpain-1; CAPN1; micro-calpain

Coulis, G.; Becila, S.; Herrera-Mendez, C.H.; Sentandreu, M.A.; Raynaud, F.; Richard, I.; Benyamin, Y.; Ouali, A. Calpain 1 binding capacities of the N1-line region of titin are significantly enhanced by physiological concentrations of calcium (2008), Biochemistry, 47, 9174-9183.
Organisms: Bos taurus, Sus scrofa
Substrates and products: titin + H2O -> ? (pH 7.5, absence or presence of 12 microM calcium) [Sus scrofa, Bos taurus]
Metals and ions: Ca2+ (calcium-dependent, increase of amount of bound calpain 1 by calcium binding to titin) [Sus scrofa, Bos taurus]
Localisation: intracellular [Sus scrofa, Bos taurus]
Source tissue: skeletal muscle (musculus sternomandibularis) [Bos taurus]
Subunits: heterodimer [Sus scrofa, Bos taurus]
pH optimum: 7.5 [Sus scrofa, Bos taurus]
Names used: calpain 1 [Sus scrofa, Bos taurus]; micro-calpain [Sus scrofa, Bos taurus]

Passiatore, G.; Rom, S.; Eletto, D.; Peruzzi, F. HIV-1 Tat C-terminus is cleaved by calpain 1: implication for Tat-mediated neurotoxicity (2009), Biochim. Biophys. Acta, 1793, 378-387.
Organisms: Rattus norvegicus
Substrates and products: RecTat101 + H2O -> ?
Metals and ions: Ca2+
Inhibitors (-): acetyl-calpastatin peptide (50 microM); lactacystin (1 microM); MG115 (inhibitory effect in micromolar concentrations, 1 mircoM); MG132 (inhibitory effect in micromolar concentrations, 1 microM); N-acetyl-Leu-Leu-norleucinal (2-fold increase in Tat levels after pre-treating with ALLN, 10 microM)
Source tissue: neuronal cell line (progenitor HCN-A94-2)
Names used: calpain 1

Grossi, A.; Karlsson, A.H.; Lawson, M.A. Mechanical stimulation of C2C12 cells increases m-calpain expression, focal adhesion plaque protein degradation (2008), Cell Biol. Int., 32, 615-622.
Organisms: Mus musculus
Substrates and products: Boc-Leu-Met-7-amido-4-chloromethylcoumarin + H2O -> Boc-Leu-Met + 7-amino-4-chloromethylcoumarin (10 microM, 20 min, 37 °C, with or without magnetic bead stimulation)
Activators (+): no influence on expression of calpain-1 by mechanical stimulation
Source tissue: C2C12 cell
Temperature optimum: 37 °C (assay at 37°C, 20 min, with or without magnetic bead stimulation)
Names used: micro-calpain

Vissing, K.; Overgaard, K.; Nedergaard, A.; Fredsted, A.; Schjerling, P. Effects of concentric and repeated eccentric exercise on muscle damage and calpain-calpastatin gene expression in human skeletal muscle (2008), Eur. J. Appl. Physiol., 103, 323-332.
Organisms: Homo sapiens
Protein: CAPN1 (P07384)
Source tissue: skeletal muscle; vastus lateralis
Names used: calpain 1

Bevers, M.B.; Lawrence, E.; Maronski, M.; Starr, N.; Amesquita, M.; Neumar, R.W. Knockdown of m-calpain increases survival of primary hippocampal neurons following NMDA excitotoxicity (2009), J. Neurochem., 108, 1237-1250.
Organisms: Rattus norvegicus
Substrates and products: AIF + H2O -> ?; collapsin response mediator protein 1 + H2O -> ?; collapsin response mediator protein 2 + H2O -> ?; collapsin response mediator protein 3 + H2O -> ?; collapsin response mediator protein 4 + H2O -> ?; cyclin dependent kinase-5 + H2O -> p25-CDK5
Inhibitors (-): specific capn1 shRNA reduces expression of the targeted isoform; Z-Val-Phe-CHO (i.e. MDL-28710, 1.0 microM)
Source tissue: fibroblast
Names used: calpain 1; CAPN2; cysteine protease; micro-calpain

Sun, M.; Zhao, Y.; Gu, Y.; Xu, C. Inhibition of nNOS reduces ischemic cell death through down-regulating calpain and caspase-3 after experimental stroke (2009), Neurochem. Int., 54, 339-346.
Organisms: Rattus norvegicus
Natural substrates and products: alpha-spectrin + H2O -> ?; MAP2 + H2O -> ?
Substrates and products: casein + H2O -> ?
Expression: down-regulated (treatment with 50 mg/kg 7-nitroindozale shows significant suppression of the activity of mu-calpain in brain cortex (penumbra), however, it has no significant effect on the mu-calpain activity in core (striatum and overlying cortex))
Source tissue: brain (penumbra); brain cortex; corpus striatum
Names used: mu-calpain

Jiang, L.; Wang, M.; Zhang, J.; Monticone, R.E.; Telljohann, R.; Spinetti, G.; Pintus, G.; Lakatta, E.G. Increased aortic calpain-1 activity mediates age-associated angiotensin II signaling of vascular smooth muscle cells (2008), PLoS ONE, 3, e2231.
Organisms: Rattus norvegicus
Protein: Fisher 344 x Brown Norway, male, 8-month old or 30-month old
Substrates and products: alpha-II-spectrin + H2O -> ? (product: calpain-specific spectrin cleaved products)
Activators (+): angiotensin II (1.2-fold increased activity of calpain-1, influence in expression of calpain-1)
Inhibitors (-): inhibitor protein Ci1 (non-specific inhibitor)
Source tissue: aortic endothelial cell; vascular smooth muscle
Names used: calpain-1